Ortholog: arginine kinase
KEGG ortholog K00934
EC: 2.7.3.3

[Reactions catalysed]
- ATP + L-Arginine <=> ADP + L-Arginine phosphate (R00554)

[Pathways]
- Arginine and proline metabolism (map00330)

[Functional classification]
- Enzymes > 2. Transferases > 2.7  Transferring phosphorus-containing groups > 2.7.3  Phosphotransferases with a nitrogenous group as acceptor > 2.7.3.3  arginine kinase

[Genes in model organisms]
- Drosophila melanogaster (fruit fly): Argk1, CG4546, Argk2
- Caenorhabditis elegans (nematode): F32B5.1, argk-1, F46H5.3, W10C8.5, ZC434.8

[Cross-references]
- GO: 0004054

[References]
- Pereira CA et al. Trypanosoma cruzi arginine kinase characterization and cloning. A novel energetic pathway in protozoan parasites. J Biol Chem 275:1495-501 (2000) doi:10.1074/jbc.275.2.1495
